MNXR117907: D-xylulose-5-phosphate cytidylyltransferase

Reaction: CTP (MNXM1103718) + D-xylulose 5-phosphate (MNXM186) + H(+) (MNXM1) = diphosphate (MNXM11) + CDP-D-xylulose (MNXM97459)
Mass and charge balanced.
Compounds:
- CTP (MNXM1103718; chebi:37563), C9H12N3O14P3, charge -4, SMILES NC1=NC(=O)N([C@@H]2O[C@H](COP(=O)([O-])OP(=O)([O-])OP(=O)([O-])[O-])[C@@H](O)[C@H]2O)C=C1
- D-xylulose 5-phosphate (MNXM186; chebi:57737), C5H9O8P, charge -2, SMILES O=C(CO)[C@@H](O)[C@H](O)COP(=O)([O-])[O-]
- H(+) (MNXM1; mnx:PROTON), H, charge 1, SMILES [H+]
- diphosphate (MNXM11; chebi:33019), HO7P2, charge -3, SMILES [H]OP(=O)([O-])OP(=O)([O-])[O-]
- CDP-D-xylulose (MNXM97459; metacycM:CPD-14116), C14H21N3O15P2, charge -2, SMILES NC1=NC(=O)N([C@@H]2O[C@H](COP(=O)([O-])OP(=O)([O-])OC[C@@H](O)[C@H](O)C(=O)CO)[C@@H](O)[C@H]2O)C=C1
EC numbers: 2.7.7; 2.7.7.-

The same reaction in each source database:
- MetaCyc RXN-13104: D-xylulose 5-phosphate + CTP + H+ => CDP-D-xylulose + diphosphate
- ModelSEED rxn23390 (D-xylulose-5-phosphate cytidylyltransferase; RXN-13104.c): CTP + D-Xylulose5-phosphate = PPi + CDP-D-xylulose
